Pathway figure: Different kinase signaling pathways link distinct stress signals to catalyze p53 phosphorylation at Ser20 in the TAD1 transactivation domain
Paper: The regulation of p53 by phosphorylation: a model for how distinct                         signals integrate into the p53 pathway. Nicola J. Maclaine, et al. Aging (Albany NY). 2009 May;1(5):490-502. PMC2806026, Figure 3
Candidate Homo sapiens genes, from OCR of the figure and alias matching: PRKAB1, DAPK1, PRKAG3, TP53, CSNK1A1, PRKAA2, PRKAG2, PRKAG1, MAPK3, ATM, PRKAA1, PRKAB2, MFAP1, CDKN2A, MAPK1

Caption: p53 is activated by distinct stresses, some of which include as indicated, ionising radiation, viral infection, metabolic stress induced by an altered AMP/ATP ratio, and oncogene activation. The X-ray-induced Ser20 site kinase is ATM-dependent, but its identity is unknown (highlighted by "?"). CK1 is the DNA virus HHV-6B-induced p53 Ser20 kinase, but the upstream sensor is currently undefined (highlighted by "?"). The Ser20 site kinase induced by an elevated AMP/ATP ratio is AMPK, and LKB is the likely upstream sensor. DAPK-1 is the p53 Ser20 kinase induced by inappropriate oncogene activation, and ERK or ARF are the likely upstream sensors. These data support the formation of a model suggesting that the phosphorylation of p53 at Ser20 is triggered by distinct stress-responsive signaling cascades. Future analysis will be required to determine the identity of all the enzymes that mediate stress-induced phosphorylation at this site and "integrate" the p53 response and developing disease models that deregulate these signaling cascades.
